Organism: Homo sapiens

Receptors in cell-cell communication lists:
- ADGRB1 (Adhesion G protein-coupled receptor B1): listed by MetaLinksDB; metabolite activation

Ligand: Phosphatidylserine